Possible Homo sapiens genes, matched automatically to the figure's text: SBDS, MSC, MICE, MX1, IGF1, CXCL12
Possible Mus musculus genes, matched automatically to the figure's text: Sbds, Msc, Mx1, Cxcl12

Caption: Schematic of how SBDS deficiency in the Mx1CreSBDSExc model impacts BM niche cell composition and gene expression in response to myeloablative irradiation, leading to impaired niche capacity to engraft donor HSC after HSCT. Our studies support a model by which Sbds knockdown in Mx1-inducible osteolineage niche cells impairs donor HSC engraftment after TBI. SBDS deficiency in osteoprogenitors causes ribosomal dysfunction, p53 pathway activation, and cell cycle arrest, which impairs the ability of these OCs to proliferate in response to IGF-1 and other growth factor signals after TBI and, consequently, to support donor hematopoiesis. Because of cell intrinsic or extrinsic mechanisms, SBDS deficiency in niche cells also increases adipocytes and decreases EC survival in the BM microenvironment after TBI, both of which may impair donor engraftment after HSCT. Decreased osteoprogenitor-derived CXCL12 and endothelial P-selectin expression may limit HSC homing and lodgment within BM niches after TBI. Elevation of CCL3 and endothelial E-selectin drives recruitment of inflammatory macrophages after TBI. The resulting proinflammatory environment may further disrupt engraftment and maintenance of donor HSPC.
Paper: Inducible Sbds deletion impairs bone marrow niche capacity to engraft donor bone marrow after transplantation. Ji Zha, et al. Blood Adv. 2022 Jan 11;6(1):108-120. PMC8753223, F7
Pathway figure: Inducible Sbds deletion impairs bone marrow niche capacity to engraft donor bone marrow after transplantation
